Pathway figure: Mixed Transcriptome Analysis Revealed the Possible Interaction Mechanisms between Zizania latifolia and Ustilago esculenta Inducing Jiaobai Stem-Gall Formation
Paper: Mixed Transcriptome Analysis Revealed the Possible Interaction Mechanisms between Zizania latifolia and Ustilago esculenta Inducing Jiaobai Stem-Gall Formation. Zhi-Ping Zhang, et al. Int J Mol Sci. 2021 Nov;22(22):12258. PMC8618054, F8
Possible Homo sapiens genes, matched automatically to the figure's text: TAM

Caption: Validation of the RNA-Seq data of key enzymes in the IAA biosynthesis pathway using qRT-PCR at the initial stage of stem-gall formation. Black lines and blue letters denote the IAM pathway and IPyA pathway and the key enzyme in IAA synthesis in U. esculenta. Red lines and letters indicate the IAA synthesis pathway and key enzymes in the host plant Z. latifolia. The relative expression was determined by the 2−ΔΔCT method. MeV version 4.9.0 software (Dana-Farber Cancer Institute, Boston, MA, USA) was used for the statistical analysis.
